hexadecanoyl-9-ene-acid (cpd16807) in ModelSEED biochemistry

Formed in:
- hexadecanoyl-9-ene-acid [outside] <=> hexadecanoyl-9-ene-acid [inside] (rxn13132)
Consumed in:
- ATP + CoA + H+ + hexadecanoyl-9-ene-acid <=> PPi + AMP + hexadecanoyl-9-ene-CoA (rxn12924)